# [histone H3]-N6,N6-dimethyl-lysine9 N-methyltransferase
EC 2.1.1.366
Class: Transferases > Transferring one-carbon groups > Methyltransferases
Systematic name: S-adenosyl-L-methionine:[histone H3]-N6,N6-dimethyl-L-lysine9 N6-methyltransferase
Also called: KMT1E (gene name); SETDB1 (gene name); KIAA0067 (gene name)

## Reaction
S-adenosyl-L-methionine + a [histone H3]-N6,N6-dimethyl-L-lysine9 = S-adenosyl-L-homocysteine + a [histone H3]-N6,N6,N6-trimethyl-L-lysine9

## Reactions in KEGG
S-Adenosyl-L-methionine + Protein N6,N6-dimethyl-L-lysine <=> S-Adenosyl-L-homocysteine + Protein N6,N6,N6-trimethyl-L-lysine (R04867)

## Substrates
S-adenosyl-L-methionine; [histone H3]-N6,N6-dimethyl-L-lysine9

## Products
S-adenosyl-L-homocysteine; [histone H3]-N6,N6,N6-trimethyl-L-lysine9

## Pathways
Lysine degradation (map00310)
Metabolic pathways (map01100)

## Comment
The enzyme methylates only dimethylated lysine9 of histone H3 (H3K9), forming the trimethylated form. This modification influences the binding of chromatin-associated proteins. In general, the methylation of H3K9 leads to transcriptional repression of the affected target genes. The enzyme is highly upregulated in Huntington disease patients. cf. EC 2.1.1.367, [histone H3]-lysine9 N-methyltransferase, and EC 2.1.1.368, [histone H3]-lysine9 N-dimethyltransferase, and EC 2.1.1.355, [histone H3]-lysine9 N-trimethyltransferase.

## Orthologs
[histone H3]-N6,N6-dimethyl-lysine9 N-methyltransferase (SETDB1, K11421): human SETDB2, SETDB1

## History
EC 2.1.1.366 created 2020

## References
Yang L et al. Molecular cloning of ESET, a novel histone H3-specific methyltransferase that interacts with ERG transcription factor. Oncogene 21:148-52 (2002) PMID:11791185
Wang H et al. mAM facilitates conversion by ESET of dimethyl to trimethyl lysine 9 of histone H3 to cause transcriptional repression. Mol Cell 12:475-87 (2003) PMID:14536086
Pinheiro I et al. Prdm3 and Prdm16 are H3K9me1 methyltransferases required for mammalian heterochromatin integrity. Cell 150:948-60 (2012) PMID:22939622
